Binding of electrophilic chemicals to SH(thiol)-group of proteins and /or to seleno-proteins involved in protection against oxidative stress during brain development leads to impairment of learning and memory (part 2 of 2)

KE Decrease protection against oxidative stress to KE Oxidative stress | HIGH | RATIONALE: Oxidative stress is defined as an imbalance in the production of reactive oxygen species (ROS) and antioxidant defenses. Several studies have shown depletion of GSH, the main anti-oxidant, and an increase in oxidative stress following methylmercury or mercury chloride exposures (Meinerz, 2011; Rush, 2012; Agrawal, 2015). Protection against oxidative stress was observed by supplementation with diphenyl selenide (Meinerz, 2011) or by glutathione ester (Rush, 2012). Limited conflicting data.
KE Oxidative stress to KE Glutamate (Glu) dyshomeostasis | LOW | RATIONALE: Glutamate transport is driven by the Na+ ion gradient, which is dependent on the Na/K ATPase, which, in turn, requires energy. Glutamate enters the cells accompanied by 2 Na+ and one H+. Perturbations of energy metabolism such as mitochondrial dysfunction and increased production of ROS will lead to glutamate dyshomeostasis, due to the indirect coupling of glutamate transporters with ATP level, and to the important role of glutamate transporters in glutamate homeostasis. (Boron and Boulpaep, 2003). Methylmercury was shown to inhibit both the H+-ATPase activity and vesicular glutamate uptake (Porciuncula et al., 2003). As, on one hand, ROS production can interfere with glutamate uptake, and on the other hand, glutamate accumulation leads to excitotoxicity and ROS production, the exact sequence of the KER is difficult to assess. But the fact that both KEs are involved in mercury-induced neurotoxicity is broadly accepted (Farina et al., 2011; Antunes dos Santos et al., 2016; Morris et al., 2017; Kern et al., 2016).
KE Glutamate dyshomeostasis to KE Cell injury/death | HIGH | RATIONALE: Glutamate dyshomeostasis, in particular excess of glutamate in the synaptic cleft, leads to overactivation of ionotropic glutamate receptors, referred to as excitotoxicity. This, in turn, will cause cell injury/death via ROS production. This KER is also inherent to the developing brain, where glutamate ionotropic receptors are expressed early in various neural cells and when NMDA receptors are expressed in neurons. There is empirical support for all three chemical initiators (mercury, acrylamide, acrolein). In addition, several experiments aiming at blocking glutamate excitotoxicity and the resulting ROS production are protective for cell injury/death. Limited conflicting data.
KE Cell injury/death to KE Neuroinflammation | MODERATE | RATIONALE: It is widely accepted that cell/neuronal injury and death lead to neuroinflammation (microglial and astrocyte reactivities) in adult brain, and in the developing brain, where neuroinflammation was observed after cell injury/death induced by excitotoxic lesions (Acarin et al., 1997; Dommergues et al., 2003). Empirical support is available for all three chemical initiators (mercury, acrylamide, acrolein). Few experiments, showing a protection when blocking any feature of neuroinflammation have been described. There are some contradicting data showing an absence of neuroinflammatory response despite the occurrence of mercury-induced apotosis and slight behavioral alterations.
KE Neuroinflammation to KE Cell injury/death | MODERATE | RATIONALE: In vitro co-culture experiments have demonstrated that reactive glial cells (microglia and astrocytes) can kill neurons via the release of pro-inflammatory cytokines, such as TNF-a, IL-1b and IL-6 and/or ROS/RNS (Chao et al., 1995; Brown and Bal-Price, 2003; Kraft and Harry, 2011; Taetzsch and Block, 2013) and that interventions aiming at blocking these inflammatory biomolecules can rescue the neurons (Yadav et al., 2012; Brzozowski et al., 2015). Several reports showed that modulating mercury or acrylamide-induced neuroinflammation was protective for neurons. Because of the complexity of the neuroinflammatory response, that can have neuroprotective or neurodegenerative consequences depending on the duration, local environment or still unknown factors, the rating of this KER was kept as moderate. The vicious cycle between cell injury/death and neuroinflammation is well known and was described in other AOPs. Neuroinflammation could be considered as a modulating factor, but because of the numerous inhibiting experiments, it is considered as an essential KE. Some conflicting data due to the dual role of some inflammatory mediators have been reported.
KE Cell injury/death to KE Decreased network formation and function | HIGH | RATIONALE: Neuronal network formation and functional crosstalk are established via synaptogenesis. It was shown that under physiological conditions components of the apoptotic machinery in the developing brain regulate synapse formation and neuronal connectivity (Dekkers et al., 2013). The brain’s electrical activity dependence on synapse formation is critical for proper neuronal communication. Glial cells are also involved in the establishment and stabilization of the neuronal network. Extensive experimental support for the adverse effects of mercury on synaptogenesis exist, establishing a strong link between mercury-induced apoptosis and/or neuronal loss and perturbations in a number of neurotransmitter systems (Jacob, 2017; Bridges, 2017) and perturbations of functionality (Falluel-Morel, 2007; Ferraro, 2009; Teixera, 2014; Onishchenko, 2007). Limited protective experiments and conflicting data reported.
KE Decreased network formation and function to AO Impairment in learning and memory | HIGH | RATIONALE: A review on the Morris water maze (MWM) (Morris, 1981), as an investigative tool of spatial learning and memory in laboratory rats (Vorhees and Williams, 2006) pointed out that perturbed neuronal networks rather than neuronal death per se in certain regions is responsible for the impairment in MWM performance. Functional integrated neural networks that involve the coordination action of different brain regions are consequently important for spatial learning and memory performance (D'Hooge and De Deyn, 2001). Broad empirical support showing mercury-induced effects on learning and memory as consequence of network disruption (Sokolowski et al. 2013; Eddins et al., 2008; Glover et al., 2009). Similar observations were made in humans (Orenstein et al., 2014; Yorifuji et al., 2011). Interestingly, behavioral alterations were detected long time after exposure (delayed effects). Few conflicting data have been reported, but other behavioral deficits, such as alterations in motor activity and increased anxiety suggest that systems other than hippocampus-related learning and memory are also affected.
KE oxidative stress to KE Cell injury/death | HIGH | RATIONALE: The central nervous system is especially vulnerable to free radical damage since it has a high oxygen consumption rate, an abundant lipid content and reduced levels of antioxidant enzymes (Coyle and Puttfarcken, 1993; Markesbery, 1997). The developing nervous system is particularly vulnerable to chemical insults (Grandjean and Landrigan, 2014). One reason for this higher vulnerability is the incapacity of immature neural cells to cope with oxidative stress by increasing glutathione (GSH) production (Sandström et al., 2017a). Broad empirical support for mercury and acrylamide showing an association between increased ROS production and/or decreased protection against oxidative stress and apoptosis and/or necrosis (Lu et al., 2011; Sarafian et al., 1994; Allam et al., 2011; Lakshmi et al., 2012). Anti-oxidant treatments proved to be protective. Few conflicting data, except a mercury-induced upregulation of GSH level and GR activity as an adaptive mechanism following lactational exposure to methylmercury (10 mg/L in drinking water) associated with motor deficit, suggesting neuronal impairment (Franco et al., 2006).

Known modulating factors:
Modulating Factor (MF) | Influence or Outcome | KER(s) involved
| |

Quantitative considerations:
Some quantitative relationships have been described between the upstream early KEs (MIE, oxidative stress, Cell injury/death), although the diversity of test systems and posology (dosing/exposure amount and duration) hampers comparison between studies. It is more difficult to evaluate quantitative relationships between later downstream KEs, such as Neuroinflammation and Decreased Network Function. Neuroinflammation is a complex adaptive mechanism which is not yet completely understood; it can have neuroprotective or neurodegenerative consequences, depending on triggering signals, duration, microenvironment or other unknown influences, which may determine the outcome of the neuroinflammatory process. Decreased network function is currently difficult to quantify because quantitative technologies for mapping and understanding of brain networks (and their plasticity) are still under development.
Optimally, we would like data from a single type of test system showing that exposure to stressor, e.g. mercury, is correlated with changes in all KEs. Such models are emerging, using cells of human origin (Pamies et al., 2016; Sandström et al., 2017b; Fritsche et al., 2017) and/or non-mammalian models, such as zebrafish (Geier et al., 2018; Padilla et al., 2018) and will allow in the future generation of quantitative data which may be used for in silico hazard prediction.
Summary table of Quantitative Evaluations
KEs | Methylmercury (MeHg, CH3Hg) | | |
| 5 µM mouse brain in vitro (Rush, 2012) | 15–30 µM mouse brain, after 40 mg/L in drinking water for 21 days (Glaser, 2013) | 1 µM mouse cerebral cortex ex vivo after oral dosing (Lu et al 2011; conc. from Huang et al 2008) | 17-24, 75-µM (rat cerebral cortex ex vivo after 4w ip dosing) 4w (Xu, 2012; Liu 2013; Feng, 2014)
KE1 Decreased protection against oxidative stress | GSH reduced 80% of control 24h | Cortical mitochondrial GPx activity decreased (70% of control), GR increased (170% of control) | GSH decreased (ca 50% of control) 7 weeks | Antioxidants NPSH, SOD, GSH-Px decreased (ca 80% and 50% of control)
KE2 Oxidative stress | ROS increased 120-150% of control 24h | Cortical mitochondrial TBA-RS increased (ca 140% of control) and complex I, II-III, and IV activity decreased (ca 50% of control). Brain 8-OHdG content increased (ca 400% of control). | LPO increased (ca 200% of control) 7 weeks | ROS (DCF) increased (190 and 400% of control at 22,87 μM)
KE3 Glutamate dyshomeostasis | | | | Glutamine synthetase decreased (80 and 50% of control at 24,89 μM) Glutamate content increased (100 and 120% of control at 24,89 µM) Glutamine content decreased (80 and 50% of control at 24,89 μM)
KE4 Cell Injury/death, increased | | | Apoptosis-related gene expression: Bcl-2 decreased, ca 50% of control; Bax, Bak, p53, caspase-3,-5,-7 increased, ca 200-350% of control 7 weeks | Apoptosis increased dose-dependently (300 and 853% of control at 24,89 µM). 8-OHdG expression increased (200 and 450% of control at 24,89 µM)
KE5 Neuroinflammation | | | |
KE6 Decreased network formation and function | | | |
AO Impairment of learning and memory | | | |
KEs | Mercuric chloride (HgCl2) | | |
| 6 µM rat brain, 1.13 µg Hg/g 6 mo (Agrawal, 2015) | 0.1-100 µM cultured mouse cerebellar granule cells 10 min (Fonfria, 2005) | |
KE1 Decreased protection against oxidative stress | Blood GSH decreased (ca 90% of control) | | |
KE2 Oxidative stress | | | |
KE3 Glutamate dyshomeostasis | | Glutamate (3H-aspartate) uptake inhibited (IC50 3.5 uM). Glutamate release stimulated (47% of total endogenous glutamate at 10 µM) | |
KE4 Cell Injury/death, increased | Serum AST increased (ca 140% of control). | Cell viability (MTT) decreased (ca 10% of control at 10 µM) | |
KE5 Neuroinflammation | | | |
KE6 Decreased network formation and function | Brain noradrenaline and dopamine content decreased (ca 30% of control). | | |
AO Impairment of learning and memory | | | |

Potential applications:
- Contribution to the network of KEs/AOPs on Developmental Neurotoxicity (DNT)
- Generating quantitative data by measuring all KEs in a single model after repeated/long term exposure to a wide concentration range of the chemical initiators to facilitate the development of computational predictive approaches

References:
Acarin, L., B. González, B. Castellano and A. J. Castro (1997). "Quantitative analysis of microglial reaction to a cortical excitotoxic lesion in the early postnatal brain." Exp.Neurol. 147: 410-417.
Agrawal, S., P. Bhatnagar and S. J. Flora (2015). "Changes in tissue oxidative stress, brain biogenic amines and acetylcholinesterase following co-exposure to lead, arsenic and mercury in rats." Food Chem Toxicol 86: 208-216.
Allam, a et al. (2011) ‘Prenatal and perinatal acrylamide disrupts the development of cerebellum in rat: Biochemical and morphological studies.’, Toxicology and industrial health, 27, pp. 291–306. doi: 10.1177/0748233710386412.
Antunes Dos Santos, A., M. Appel Hort, M. Culbreth, C. Lopez-Granero, M. Farina, J. B. Rocha and M. Aschner (2016). "Methylmercury and brain development: A review of recent literature." J Trace Elem Med Biol 38: 99-107.
Arnold AP, Khoon ST, Rabenstein DL (1986) Nuclear magnetic resonance studies of the solution chemistry of metal complexes. 23. Complexation of methylmercury by selenohydryl-containing amino acids and related molecules. Inorganic Chemistry 25 (14), 2433-2437.
Balazs, R. (2006). "Trophic effect of glutamate." Curr Top Med Chem 6(10): 961-968.
Boron, WF and Boulpaep, EL (2005) Medical Physiology. Elsevier. Philadelphia.
Branco, V., J. Canario, J. Lu, A. Holmgren and C. Carvalho (2012). "Mercury and selenium interaction in vivo: effects on thioredoxin reductase and glutathione peroxidase." Free Radic Biol Med 52(4): 781-793.
Branco, V., L. Coppo, S. Sola, J. Lu, C. M. P. Rodrigues, A. Holmgren and C. Carvalho (2017). "Impaired cross-talk between the thioredoxin and glutathione systems is related to ASK-1 mediated apoptosis in neuronal cells exposed to mercury." Redox Biol 13: 278-287.
Bridges, K., Venables, B., Roberts, A., 2017. Effects of dietary methylmercury on the dopaminergic system of adult fathead minnows and their offspring. Environ Toxicol Chem 36, 1077-1084.
Brown, G. C. and A. Bal-Price (2003). "Inflammatory neurodegeneration mediated by nitric oxide, glutamate, and mitochondria." Mol Neurobiol 27(3): 325-355.
Brzozowski, M. J., P. Jenner and S. Rose (2015). "Inhibition of i-NOS but not n-NOS protects rat primary cell cultures against MPP(+)-induced neuronal toxicity." J Neural Transm 122(6): 779-788.
Cagiano, R., et al. (1990). "Evidence that exposure to methyl mercury during gestation induces behavioral and neurochemical changes in offspring of rats." Neurotoxicol Teratol 12(1): 23-28.
Carvalho, C.M. et al. (2008) Inhibition of the human thioredoxin system. A molecular mechanism of mercury toxicity. J Biol Chem 283, 11913-11923.
Carvalho, C.M.L. et al. (2011), Effects of selenite and chelating agents on mammalian thioredoxin reductase inhibited by mercury: Implications for treatment of mercury poisoning(. FASEB Journal, 25 (1), pp. 370-381.
Castoldi, A. F., C. Johansson, N. Onishchenko, T. Coccini, E. Roda, M. Vahter, S. Ceccatelli and L. Manzo (2008a). "Human developmental neurotoxicity of methylmercury: impact of variables and risk modifiers." Regul Toxicol Pharmacol 51(2): 201-214.
Castoldi, A. F., N. Onishchenko, C. Johansson, T. Coccini, E. Roda, M. Vahter, S. Ceccatelli and L. Manzo (2008b). "Neurodevelopmental toxicity of methylmercury: Laboratory animal data and their contribution to human risk assessment." Regul Toxicol Pharmacol 51(2): 215-229.
Ceccatelli, S., R. Bose, K. Edoff, N. Onishchenko and S. Spulber (2013). "Long-lasting neurotoxic effects of exposure to methylmercury during development." J Intern Med 273(5): 490-497.
Charleston, J. S., R. L. Body, R. P. Bolender, N. K. Mottet, M. E. Vahter and T. M. Burbacher (1996). "Changes in the number of astrocytes and microglia in the thalamus of the monkey Macaca fascicularis following long-term subclinical methylmercury exposure." NeuroToxicology 17: 127-138.
Chao, C. C., S. Hu and P. K. Peterson (1995). "Glia, cytokines, and neurotoxicity." Crit.Rev.Neurobiol. 9: 189-205.
Costa LG, Aschner M, Vitalone A, Syversen T, Soldin OP (2004) Developmental neuropathology of environmental agents. Annu Rev Pharmacol Toxicol 44:87-110
Coyle, J. and Puttfarcken, P. (1993) ‘Glutamate Toxicity’, Science, 262, pp. 689–95.
Curtis, J. T., A. N. Hood, Y. Chen, G. P. Cobb and D. R. Wallace (2010). "Chronic metals ingestion by prairie voles produces sex-specific deficits in social behavior: an animal model of autism." Behav Brain Res 213(1): 42-49.
Debes, F., E. Budtz-Jorgensen, P. Weihe, R. F. White and P. Grandjean (2006). "Impact of prenatal methylmercury exposure on neurobehavioral function at age 14 years." Neurotoxicol Teratol 28(5): 536-547.
Dekkers, M.P., Nikoletopoulou, V., Barde, Y.A., 2013. Cell biology in neuroscience: Death of developing neurons: new insights and implications for connectivity. J Cell Biol 203, 385-393.
D'Hooge R, De Deyn PP. (2001). Applications of the Morris water maze in the study of learning and memory. Brain Res Brain Res Rev. 36: 60-90.
Dommergues, M. A., F. Plaisant, C. Verney and P. Gressens (2003). "Early microglial activation following neonatal excitotoxic brain damage in mice: a potential target for neuroprotection." Neuroscience 121(3): 619-628.
Eddins, D., et al. (2008). "Mercury-induced cognitive impairment in metallothionein-1/2 null mice." Neurotoxicol Teratol 30(2): 88-95.
Eskes, C., P. Honegger, L. Juillerat-Jeanneret and F. Monnet-Tschudi (2002). "Microglial reaction induced by noncytotoxic methylmercury treatment leads to neuroprotection via interactions with astrocytes and IL-6 release." Glia 37(1): 43-52.
Falluel-Morel, A., Sokolowski, K., Sisti, H.M., Zhou, X., Shors, T.J., Dicicco-Bloom, E., 2007. Developmental mercury exposure elicits acute hippocampal cell death, reductions in neurogenesis, and severe learning deficits during puberty. J Neurochem 103, 1968-1981.
Farina, M., J. B. Rocha and M. Aschner (2011). "Mechanisms of methylmercury-induced neurotoxicity: evidence from experimental studies." Life Sci 89(15-16): 555-563.
Ferraro, L., Tomasini, M.C., Tanganelli, S., Mazza, R., Coluccia, A., Carratu, M.R., Gaetani, S., Cuomo, V., Antonelli, T., 2009. Developmental exposure to methylmercury elicits early cell death in the cerebral cortex and long-term memory deficits in the rat. Int J Dev Neurosci 27, 165-174.
Featherstone, D. E. (2010). "Intercellular glutamate signaling in the nervous system and beyond." ACS Chem Neurosci 1(1): 4-12.
Feng, S., Xu, Z., Liu, W., Li, Y., Deng, Y., Xu, B., 2014. Preventive effects of dextromethorphan on methylmercury-induced glutamate dyshomeostasis and oxidative damage in rat cerebral cortex. Biol Trace Elem Res 159, 332-345.
Fonfria, E., Vilaro, M.T., Babot, Z., Rodriguez-Farre, E., Sunol, C., 2005. Mercury compounds disrupt neuronal glutamate transport in cultured mouse cerebellar granule cells. J Neurosci Res 79, 545-553.
Franco, J. L. et al. (2006) ‘Cerebellar thiol status and motor deficit after lactational exposure to methylmercury’, Environmental Research, 102(1), pp. 22–28. doi: 10.1016/j.envres.2006.02.003.
Franco, J. L., T. Posser, P. R. Dunkley, P. W. Dickson, J. J. Mattos, R. Martins, A. C. Bainy, M. R. Marques, A. L. Dafre and M. Farina (2009). "Methylmercury neurotoxicity is associated with inhibition of the antioxidant enzyme glutathione peroxidase." Free Radic Biol Med 47(4): 449-457.
Fritsche, E., Crofton, K.M., Hernandez, A.F., Hougaard Bennekou, S., Leist, M., Bal-Price, A., Reaves, E., Wilks, M.F., Terron, A., Solecki, R., Sachana, M.,Gourmelon, A., 2017. OECD/EFSA workshop on developmental neurotoxicity (DNT): The use of non-animal test methods for regulatory purposes. ALTEX 34, 311-315.
Fujimura, M. and F. Usuki (2017). "In situ different antioxidative systems contribute to the site-specific methylmercury neurotoxicity in mice." Toxicology 392: 55-63.
Geier, M.C., Minick, D. J., Truong, L., Tilton, S., Anderson, K.A., Tanguay, R.L., 2018. Systematic developmental neurotoxicity assessment of a representative PAH Superfund mixture using zebrafish. TAAP DNT Special Issue (Submitted).
Glaser, V., B. Moritz, A. Schmitz, A. L. Dafre, E. M. Nazari, Y. M. Rauh Muller, L. Feksa, M. R. Straliottoa, A. F. de Bem, M. Farina, J. B. da Rocha and A. Latini (2013). "Protective effects of diphenyl diselenide in a mouse model of brain toxicity." Chem Biol Interact 206(1): 18-26.
Glover, C. N., et al. (2009). "Methylmercury speciation influences brain gene expression and behavior in gestationally-exposed mice pups." Toxicol Sci 110(2): 389-400.
Grandjean P, Weihe P, White RF, et al. (1997) Cognitive deficit in 7-year-old children with prenatal exposure to methylmercury. Neurotoxicol Teratol 19(6):417-28 doi:10.1016/s0892-0362(97)00097-4
Grandjean P, White RF (1999) Effects of methylmercury exposure on neurodevelopment. JAMA 281:896
Grandjean, P. and P. J. Landrigan (2006). "Developmental neurotoxicity of industrial chemicals." Lancet 368(9553): 2167-2178.
Grandjean, P. and Landrigan, P. J. (2014) ‘Neurobehavioural effects of developmental toxicity’, The Lancet Neurology, 13(3), pp. 330–338. doi: 10.1016/S1474-4422(13)70278-3.
Han S, Zhu M, Yuan Z, Li X (2001) A methylene blue-mediated enzyme electrode for the determination of trace mercury (II), mercury (I), methylmercury, and mercury-glutathione complex. Biosensors & Bioelectronics. 16 : 9-16.
Huang, C.F., Hsu, C.J., Liu, S.H., Lin-Shiau, S.Y., 2008. Neurotoxicological mechanism of methylmercury induced by low-dose and long-term exposure in mice: oxidative stress and down-regulated Na+/K(+)-ATPase involved. Toxicol Lett 176(3), 188-197.
Jacob, S., Thangarajan, S., 2017. Effect of Gestational Intake of Fisetin (3,3',4',7-Tetrahydroxyflavone) on Developmental Methyl Mercury Neurotoxicity in F1 Generation Rats. Biol Trace Elem Res 177, 297-315.
Joshi, D., M. D. Kumar, S. A. Kumar and S. Sangeeta (2014). "Reversal of methylmercury-induced oxidative stress, lipid peroxidation, and DNA damage by the treatment of N-acetyl cysteine: a protective approach." J Environ Pathol Toxicol Oncol 33(2): 167-182.
Juarez BI, Martinez ML, Montante M, Dufour L, Garcia E, Jimenez-Capdeville ME (2002) Methylmercury increases glutamate extracellular levels in frontal cortex of awake rats. Neurotoxicol Teratol 24(6):767-71
Kern, J. K., D. A. Geier, L. K. Sykes, B. E. Haley and M. R. Geier (2016). "The relationship between mercury and autism: A comprehensive review and discussion." J Trace Elem Med Biol 37: 8-24.
Kraft, A. D. and G. J. Harry (2011). "Features of microglia and neuroinflammation relevant to environmental exposure and neurotoxicity." Int J Environ Res Public Health 8(7): 2980-3018.
Lakshmi, D. et al. (2012) ‘Ameliorating effect of fish oil on acrylamide induced oxidative stress and neuronal apoptosis in cerebral cortex’, Neurochemical Research, 37(9), pp. 1859–1867. doi: 10.1007/s11064-012-0794-1.
Lam, H. S., K. M. Kwok, P. H. Chan, H. K. So, A. M. Li, P. C. Ng and T. F. Fok (2013). "Long term neurocognitive impact of low dose prenatal methylmercury exposure in Hong Kong." Environ Int 54: 59-64.
Landa, R. J. (2008). "Diagnosis of autism spectrum disorders in the first 3 years of life." Nat Clin Pract Neurol 4(3): 138-147.
Liu, J. and S. Rozovsky (2013). "Contribution of selenocysteine to the peroxidase activity of selenoprotein S." Biochemistry 52(33): 5514-5516.
Loke, Y. J., A. J. Hannan and J. M. Craig (2015). "The Role of Epigenetic Change in Autism Spectrum Disorders." Front Neurol 6: 107.
Lu, T. H. et al. (2011) ‘Involvement of oxidative stress-mediated ERK1/2 and p38 activation regulated mitochondria-dependent apoptotic signals in methylmercury-induced neuronal cell injury’, Toxicology Letters. Elsevier Ireland Ltd, 204(1), pp. 71–80. doi: 10.1016/j.toxlet.2011.04.013.
Malqui H, Anarghou H, Ouardi FZ, Ouasmi N, Najimi M, Chigr F., Continuous Exposure to Inorganic Mercury Affects Neurobehavioral and Physiological Parameters in Mice., J Mol Neurosci. 2018 Oct;66(2):291-305. doi: 10.1007/s12031-018-1176-1. Epub 2018 Sep
Markesbery, W. R. (1997) ‘Oxidative stress hypothesis in Alzheimer’s disease’, Free Radical Biology and Medicine, 23(1), pp. 134–147. doi: 10.1016/S0891-5849(96)00629-6.
Meinerz, D. F., M. T. de Paula, B. Comparsi, M. U. Silva, A. E. Schmitz, H. C. Braga, P. S. Taube, A. L. Braga, J. B. Rocha, A. L. Dafre, M. Farina, J. L. Franco and T. Posser (2011). "Protective effects of organoselenium compounds against methylmercury-induced oxidative stress in mouse brain mitochondrial-enriched fractions." Braz J Med Biol Res 44(11): 1156-1163.
Monnet-Tschudi, F., M. G. Zurich and P. Honegger (1996). "Comparison of the developmental effects of two mercury compounds on glial cells and neurons in aggregate cultures of rat telencephalon." Brain Res 741(1-2): 52-59.
Morken, T.S., Sonnewald, U., Aschner, M., Syversen, T. (2005). Effects of methylmercury on primary brain cells in mono- and co-culture. Toxicol Sci 87, 169-175.
Morris, G., B. K. Puri, R. E. Frye and M. Maes (2017). "The Putative Role of Environmental Mercury in the Pathogenesis and Pathophysiology of Autism Spectrum Disorders and Subtypes." Mol Neurobiol.
Morris, R.G.M. (1981). Spatial localization does not require the presence of local cues. Learn Motiv. 12: 239-260.
Mutter, J., J. Naumann, C. Sadaghiani, R. Schneider and H. Walach (2004). "Alzheimer disease: mercury as pathogenetic factor and apolipoprotein E as a moderator." Neuro Endocrinol Lett 25(5): 331-339.
National Research Council. 2000. Toxicological Effects of Methylmercury. Washington, DC: The National Academies Press. https://doi.org/10.17226/9899.
Oliveira, C. S., B. C. Piccoli, M. Aschner and J. B. T. Rocha (2017). "Chemical Speciation of Selenium and Mercury as Determinant of Their Neurotoxicity." Adv Neurobiol 18: 53-83.
Onishchenko, N., Tamm, C., Vahter, M., Hokfelt, T., Johnson, J.A., Johnson, D.A., Ceccatelli, S., 2007. Developmental exposure to methylmercury alters learning and induces depression-like behavior in male mice. Toxicol Sci 97, 428-437.
Orenstein, S. T., et al. (2014). "Prenatal organochlorine and methylmercury exposure and memory and learning in school-age children in communities near the New Bedford Harbor Superfund site, Massachusetts." Environ Health Perspect 122(11): 1253-1259.
Padilla, S., Culbreth, M., Deborah, L.H., Olin, J., Jarema, K., Jensen, K., Tennant, A., 2018. Reviewer Selection Summary - Screening for Developmental Neurotoxicity Using Larval Zebrafish: Assessing the Preparation and the Predictive Capability. TAAP DNT Special Issue (Submitted).
Pamies, D., P. Barreras, K. Block, G. Makri, A. Kumar, D. Wiersma, L. Smirnova, C. Zang, J. Bressler, K. M. Christian, G. Harris, G. L. Ming, C. J. Berlinicke, K. Kyro, H. Song, C. A. Pardo, T. Hartung and H. T. Hogberg (2017). "A human brain microphysiological system derived from induced pluripotent stem cells to study neurological diseases and toxicity." ALTEX 34(3): 362-376.
Porciuncula, L. O., J. B. Rocha, R. G. Tavares, G. Ghisleni, M. Reis and D. O. Souza (2003). "Methylmercury inhibits glutamate uptake by synaptic vesicles from rat brain." Neuroreport 14(4): 577-580.
Qiao Y, Huang X, Chen B, He M, Hu B 2017. In vitro study on antagonism mechanism of glutathione, sodium selenite and mercuric chloride. Talanta 171 : 262-269.
Roda, E., T. Coccini, D. Acerbi, A. Castoldi, G. Bernocchi and L. Manzo (2008). "Cerebellum cholinergic muscarinic receptor (subtype-2 and -3) and cytoarchitecture after developmental exposure to methylmercury: an immunohistochemical study in rat." J Chem Neuroanat 35(3): 285-294.
Rush, T., X. Liu, A. B. Nowakowski, D. H. Petering and D. Lobner (2012). "Glutathione-mediated neuroprotection against methylmercury neurotoxicity in cortical culture is dependent on MRP1." Neurotoxicology 33(3): 476-481.
Ruszkiewicz, J. A., A. B. Bowman, M. Farina, J. B. T. Rocha and M. Aschner (2016). "Sex- and structure-specific differences in antioxidant responses to methylmercury during early development." Neurotoxicology 56: 118-126.
Sandstrom J, Broyer A, Zoia D, et al. (2017a) Potential mechanisms of development-dependent adverse effects of the herbicide paraquat in 3D rat brain cell cultures. Neurotoxicology 60:116-124 doi:10.1016/j.neuro.2017.04.010
Sandstrom J, Eggermann E, Charvet I, et al. (2017b) Development and characterization of a human embryonic stem cell-derived 3D neural tissue model for neurotoxicity testing. Toxicol In Vitro 38:124-135 doi:10.1016/j.tiv.2016.10.001
Sarafian, T. A. et al. (1994) ‘Bcl-2 Expression Decreases Methyle Mercury-Induced Free-Radical Generation and Cel Killing in a Neural Cell Line’, Toxicol. Lett., 74(2), pp. 149–155.
Sugiura Y, Tamai Y, Tanaka H. (1978) Selenium protection against mercury toxicity : high binding affinity of methylmercury by selenium-containing ligands in comparison with sulfur-containing ligands. Bioinorg. Chem. 9 :167-180.
Sokolowski, K., A. Falluel-Morel, X. Zhou and E. DiCicco-Bloom (2011). "Methylmercury (MeHg) elicits mitochondrial-dependent apoptosis in developing hippocampus and acts at low exposures." Neurotoxicology 32(5): 535-544.
Sokolowski, K., M. Obiorah, K. Robinson, E. McCandlish, B. Buckley and E. DiCicco-Bloom (2013). "Neural stem cell apoptosis after low-methylmercury exposures in postnatal hippocampus produce persistent cell loss and adolescent memory deficits." Dev Neurobiol 73(12): 936-949.
Taetzsch, T. and M. L. Block (2013). "Pesticides, microglial NOX2, and Parkinson's disease." J Biochem Mol Toxicol 27(2): 137-149.
Teixeira, F.B., Fernandes, R.M., Farias-Junior, P.M., Costa, N.M., Fernandes, L.M., Santana, L.N., Silva-Junior, A.F., Silva, M.C., Maia, C.S., Lima, R.R., 2014. Evaluation of the effects of chronic intoxication with inorganic mercury on memory and motor control in rats. Int J Environ Res Public Health 11, 9171-9185.
Tian, S.M., Ma, Y.X., Shi, J., Lou, T.Y., Liu, S.S., Li, G.Y., 2015. Acrylamide neurotoxicity on the cerebrum of weaning rats. Neural Regen Res 10, 938-943.
Vahter, M., A. Akesson, C. Liden, S. Ceccatelli and M. Berglund (2007). "Gender differences in the disposition and toxicity of metals." Environ Res 104(1): 85-95.
van Wijngaarden E, Thurston SW, Myers GJ, et al. (2017) Methyl mercury exposure and neurodevelopmental outcomes in the Seychelles Child Development Study Main cohort at age 22 and 24years. Neurotoxicol Teratol 59:35-42 doi:10.1016/j.ntt.2016.10.011
Villeneuve DL, Landesmann B, Allavena P, et al. (2018) Representing the Process of Inflammation as Key Events in Adverse Outcome Pathways. Toxicol Sci 163(2):346-352 doi:10.1093/toxsci/kfy047
Vorhees, C.V., Williams, M.T. (2006) Morris waer maze: procedures for assessing spatial and related forms of learning and memory. Nat Protoc 1(2): 848-858.
Wagner, C., Sudati, J.H., Nogueira, C.W., Rocha, J.B.T. (2010) In vivo and in vitro inhibition of mice thioredoxin reductase by methylmercury (2010) BioMetals, 23 (6), pp. 1171-1177.
Wiederhold JG, Cramer CJ, Daniel K, Infante I, Bourdon B, Kretzschmar R. (2010) Equilibrium mercury isotope fractionation between dissolved Hg(II) species and thiol-bound Hg. Environ Sci Technol. 44 :4191-7. Doi : 10.1021/es100205t.
Xu, B., Xu, Z.F., Deng, Y., Liu, W., Yang, H.B., Wei, Y.G., 2012. Protective effects of MK-801 on methylmercury-induced neuronal injury in rat cerebral cortex: involvement of oxidative stress and glutamate metabolism dysfunction. Toxicology 300, 112-120.
Yadav, S., S. P. Gupta, G. Srivastava, P. K. Srivastava and M. P. Singh (2012). "Role of secondary mediators in caffeine-mediated neuroprotection in maneb- and paraquat-induced Parkinson's disease phenotype in the mouse." Neurochem Res 37(4): 875-884.
Yorifuji, T., et al. (2011). "Long-term exposure to methylmercury and psychiatric symptoms in residents of Minamata, Japan." Environ Int 37(5): 907-913.
Zhang, Y., V. J. Bolivar and D. A. Lawrence (2013). "Maternal exposure to mercury chloride during pregnancy and lactation affects the immunity and social behavior of offspring." Toxicol Sci 133(1): 101-111.